# TXNDC15
Organism: Homo sapiens
Identifier: Q96J42
Protein name: Thioredoxin domain-containing protein 15

Regulation collected from pathway and interaction resources:
- Transcription factors without a cited paper, each regulates transcription of TXNDC15: E2F1 [PAZAR, RegNetwork, TRED, DoRothEA confidence A]

Intercellular roles and location: cell surface, plasma membrane transmembrane, transmembrane, transmembrane predicted